Pathway: thiamine diphosphate biosynthesis
Organism: Vesicomyosocius okutanii subsp. Calyptogena okutanii (strain HA)

Class: Cofactor biosynthesis

Member: Phosphomethylpyrimidine synthase, gene thiC (COSY_0379), UniProt A5CX15, EC 4.1.99.17
  5-amino-1-(5-phospho-beta-D-ribosyl)imidazole + S-adenosyl-L-methionine = 4-amino-2-methyl-5-(phosphooxymethyl)pyrimidine + CO + 5'-deoxyadenosine + formate + L-methionine + 3 H(+) [RHEA:24840]
  Cofactors: [4Fe-4S] cluster
  Function: Catalyzes the synthesis of the hydroxymethylpyrimidine phosphate (HMP-P) moiety of thiamine from aminoimidazole ribotide (AIR) in a radical S-adenosyl-L-methionine (SAM)-dependent reaction.
  Evidence for the pathway: by sequence model
Member: Thiazole synthase, gene thiG (COSY_0759), UniProt A5CVZ0, EC 2.8.1.10
  [ThiS sulfur-carrier protein]-C-terminal-Gly-aminoethanethioate + 2-iminoacetate + 1-deoxy-D-xylulose 5-phosphate = [ThiS sulfur-carrier protein]-C-terminal Gly-Gly + 2-[(2R,5Z)-2-carboxy-4-methylthiazol-5(2H)-ylidene]ethyl phosphate + 2 H2O + H(+) [RHEA:26297]
  Location: Cytoplasm
  Evidence for the pathway: by sequence model
